Reaction: acryloyl-CoA + Reduced electron-transferring flavoprotein = propanoyl-CoA + Electron-transferring flavoprotein
Not balanced or not checked.
Compounds:
- acryloyl-CoA (MNXM1364005; chebi:57367), C24H34N7O17P3S, charge -4, SMILES C=CC(=O)SCCNC(=O)CCNC(=O)[C@H](O)C(C)(C)COP(=O)([O-])OP(=O)([O-])OC[C@H]1O[C@@H](N2C=NC3=C2N=CN=C3N)[C@H](O)[C@@H]1OP(=O)([O-])[O-]
- Reduced electron-transferring flavoprotein (MNXM162270; keggC:C04570)
- propanoyl-CoA (MNXM1364266; chebi:57392), C24H36N7O17P3S, charge -4, SMILES CCC(=O)SCCNC(=O)CCNC(=O)[C@H](O)C(C)(C)COP(=O)([O-])OP(=O)([O-])OC[C@H]1O[C@@H](N2C=NC3=C2N=CN=C3N)[C@H](O)[C@@H]1OP(=O)([O-])[O-]
- Electron-transferring flavoprotein (MNXM2228; keggC:C04253)

The same reaction in each source database:
- KEGG: Electron-transferring flavoprotein + Propanoyl-CoA <=> Reduced electron-transferring flavoprotein + Propenoyl-CoA
- ModelSEED: Propionyl-CoA + Electron-transferring flavoprotein = Acrylyl-CoA + Reduced electron-transferring flavoprotein

Names: propanoyl-CoA:electron-transfer flavoprotein 2,3-oxidoreductase; Propanoyl-CoA:(acceptor) 2,3-oxidoreductase; R04432; short-chain acyl-CoA dehydrogenase
EC numbers: 1.3.8.1 (short-chain acyl-CoA dehydrogenase); 1.3.99.3 (Transferred entry: 1.3.8.7, 1.3.8.8 and 1.3.8.9)
Source identifiers: KEGG R04432, ModelSEED rxn06691
MetaNetX MNXR108886
